Relations of Homo sapiens CDK5R2 in HumanCyc, through Pathway Commons
These relations were computed from reaction records, so a cited paper may support only one of the underlying steps.

CDK5R2 catalyses a step that follows the step catalysed by OGA [PMID 11788610].